Pathway figure: Biotin Synthesis Begins by Hijacking the Fatty Acid Synthetic Pathway
Paper: Biotin Synthesis Begins by Hijacking the Fatty Acid Synthetic Pathway. Steven Lin, et al. Nat Chem Biol. 2010 Sep;6(9):682-688. PMC2925990, Figure 3

Caption: (a) KAPA synthesis in an extract lacking BioA with malonyl-CoA as substrate. The product was detected by bioassay on the ΔbioF strain STL115. When pimeloyl-ACP methyl ester was added both SAM and malonyl-CoA were omitted. (b) Requirement for the methyl ester moiety in conversion of glutaryl-ACP to DTB. The extract lacked BioC and the bioassay was performed on strain ER90 (ΔbioF bioC bioD). Glutaryl-ACP methyl ester was added to the reactions assayed in the two left hand quadrants whereas the reactions of the two right hand quadrants received glutaryl-ACP. (c) The requirement for active BioH in conversion of pimeloyl-ACP methyl ester to DTB. The extract lacked BioH with pimeloyl-ACP methyl ester as the substrate and the bioassay was performed using strain ER90. Either purified wild type BioH or the mutant BioH S82A protein (which lacks the active site nucleophile) was added to 20 µg/ml. The reaction of the lower right quadrant lacked extract, but contained both the wild type and mutant BioH proteins.
